MIR181D (microRNA 181d)
Signalling relations curated in SPIKE. Organism: Homo sapiens.

Downstream: MIR181D inhibits (-) NLK. Luciferase activity assay [Ji 2009, PMID 19585654]
Downstream: MIR181D inhibits (-) GATA6. Luciferase activity assay [Ji 2009, PMID 19585654]
Downstream: MIR181D inhibits (-) CDX2. Luciferase activity assay [Ji 2009, PMID 19585654]